probable transcriptional regulator (PA0191)

Organism: Pseudomonas aeruginosa PAO1
Location: Cytoplasmic
General function: regulation of transcription, DNA-templated
Specific function: sequence-specific DNA binding transcription factor activity